A KEGG organism pathway
Organism: Homo sapiens (human) (Eukaryotes > Animals > Mammals > Primates)

## Reaction sequence 1
1. L-Glutamate => gamma-L-Glutamyl-L-cysteine. ATP + L-Glutamate + L-Cysteine <=> ADP + Orthophosphate + gamma-L-Glutamyl-L-cysteine (R00894, EC 6.3.2.2). Catalysed by glutamate---cysteine ligase catalytic subunit: GCLC (2729); glutamate---cysteine ligase regulatory subunit: GCLM (2730).
2. gamma-L-Glutamyl-L-cysteine => Glutathione. ATP + gamma-L-Glutamyl-L-cysteine + Glycine <=> ADP + Orthophosphate + Glutathione (R00497, EC 6.3.2.3). Catalysed by glutathione synthase: GSS (2937).

## Further reactions
gamma-L-Glutamyl-L-cysteine => L-Cysteine + 5-Oxoproline. gamma-L-Glutamyl-L-cysteine <=> 5-Oxoproline + L-Cysteine (R02743, EC 4.3.2.9). Catalysed by gamma-glutamylcyclotransferase: GGCT (79017).
5-Oxoproline => L-Glutamate. ATP + 5-Oxoproline + 2 H2O <=> ADP + Orthophosphate + L-Glutamate (R00251, EC 3.5.2.9). Catalysed by 5-oxoprolinase (ATP-hydrolysing): OPLAH (26873).
NADPH + Glutathione disulfide => NADP+ + Glutathione. 2 Glutathione + NADP+ <=> Glutathione disulfide + NADPH + H+ (R00115, EC 1.8.1.7). Catalysed by glutathione reductase (NADPH): GSR (2936).
Glutathione => Glutathione disulfide. Hydrogen peroxide + 2 Glutathione <=> Glutathione disulfide + 2 H2O (R00274, EC 1.11.1.9). Catalysed by glutathione peroxidase: GPX6 (257202), GPX1 (2876), GPX2 (2877), GPX3 (2878), GPX5 (2880), GPX7 (2882), GPX8 (493869).
Glutathione => Cys-Gly + L-Glutamate. Glutathione + H2O <=> Cys-Gly + L-Glutamate (R00494, EC 3.4.19.13). Catalysed by gamma-glutamyltranspeptidase / glutathione hydrolase: GGT6 (124975), GGT1 (2678), GGT7 (2686), GGT5 (2687); gamma-glutamyltranspeptidase / glutathione hydrolase / leukotriene-C4 hydrolase: GGT2 (102724197), GGT1 (2678), GGT5 (2687).
Cys-Gly => Glycine + L-Cysteine. Cys-Gly + H2O <=> L-Cysteine + Glycine (R00899, EC 3.4.11.1, 3.4.11.2). Catalysed by aminopeptidase N: ANPEP (290); cytosol aminopeptidase: LAP3 (51056).
Glutathione + L-Amino acid => (5-L-Glutamyl)-L-amino acid + Cys-Gly. Glutathione + L-Amino acid <=> Cys-Gly + (5-L-Glutamyl)-L-amino acid (R01262, EC 2.3.2.2). Catalysed by gamma-glutamyltranspeptidase / glutathione hydrolase: GGT6, GGT1, GGT7, GGT5; gamma-glutamyltranspeptidase / glutathione hydrolase / leukotriene-C4 hydrolase: GGT2, GGT1, GGT5.
(5-L-Glutamyl)-L-amino acid <=> 5-Oxoproline + L-Amino acid (R03749, EC 4.3.2.9). Catalysed by gamma-glutamylcyclotransferase: GGCT.
Glutathione => Glutathione disulfide. Insulin + 2 Glutathione <=> Reduced insulin + Glutathione disulfide (R02824, EC 1.8.4.2). Catalysed by protein-disulfide reductase (glutathione): TXNDC12 (51060).
Glutathione => Glutathione disulfide. Lipid hydroperoxide + 2 Glutathione <=> Lipid + Glutathione disulfide + 2 H2O (R03167, EC 1.11.1.12). Catalysed by phospholipid-hydroperoxide glutathione peroxidase: GPX4 (2879).
RX + Glutathione => R-S-Glutathione. RX + Glutathione <=> Halide + R-S-Glutathione (R03522, EC 2.5.1.18). Catalysed by glutathione S-transferase: GSTO2 (119391), GSTA5 (221357), GSTT4 (25774), GSTA1 (2938), GSTA2 (2939), GSTA3 (2940), GSTA4 (2941), GSTM1 (2944), GSTM2 (2946), GSTM3 (2947), GSTM4 (2948), GSTM5 (2949), GSTP1 (2950), GSTT1 (2952), GSTT2 (2953), MGST1 (4257), MGST2 (4258), MGST3 (4259), GSTT2B (653689), GSTO1 (9446); prostaglandin-H2 D-isomerase / glutathione transferase: HPGDS (27306); glutathione S-transferase kappa 1: GSTK1 (373156); glutathione transferase: LANCL1 (10314).
R-S-Glutathione => R-S-Cysteinylglycine + L-Glutamate. R-S-Glutathione + H2O <=> R-S-Cysteinylglycine + L-Glutamate (R03916, EC 2.3.2.2). Catalysed by gamma-glutamyltranspeptidase / glutathione hydrolase: GGT6, GGT1, GGT7, GGT5; gamma-glutamyltranspeptidase / glutathione hydrolase / leukotriene-C4 hydrolase: GGT2, GGT1, GGT5.
R-S-Cysteinylglycine => S-Substituted L-cysteine + Glycine. R-S-Cysteinylglycine + H2O <=> S-Substituted L-cysteine + Glycine (R04951, EC 3.4.11.1, 3.4.11.2). Catalysed by aminopeptidase N: ANPEP; cytosol aminopeptidase: LAP3.
S-Substituted L-cysteine + Acetyl-CoA => S-Substituted N-acetyl-L-cysteine. Acetyl-CoA + S-Substituted L-cysteine <=> CoA + S-Substituted N-acetyl-L-cysteine (R04950, EC 2.3.1.80). Catalysed by N-acetyltransferase 8: NAT8 (9027).
Glutathione => Glutathione disulfide. Protein dithiol + Glutathione disulfide <=> Protein disulfide + 2 Glutathione (R03915, EC 1.8.4.2). Catalysed by protein-disulfide reductase (glutathione): TXNDC12.
Glutathione <=> Cys-Gly + 5-Oxoproline (R11861, EC 4.3.2.7). Catalysed by glutathione-specific gamma-glutamylcyclotransferase: CHAC2 (494143), CHAC1 (79094).
Glutathione => Glutathione disulfide. 2 Glutathione + ROOH <=> Glutathione disulfide + H2O + ROH (R12578, EC 1.11.1.27). Catalysed by peroxiredoxin 6: PRDX6 (9588).
Spermidine => Spermine. S-Adenosylmethioninamine + Spermidine <=> 5'-Methylthioadenosine + Spermine (R02869, EC 2.5.1.22). Catalysed by spermine synthase: SMS (6611).
Tryparedoxin => Tryparedoxin disulfide. 2'-Deoxyribonucleoside diphosphate + Tryparedoxin disulfide + H2O <=> Ribonucleoside diphosphate + Tryparedoxin (R08363, EC 1.17.4.1). Catalysed by ribonucleoside-diphosphate reductase subunit M1: RRM1 (6240); ribonucleoside-diphosphate reductase subunit M2: RRM2B (50484), RRM2 (6241).
Trypanothione => Trypanothione disulfide. 2'-Deoxyribonucleoside diphosphate + Trypanothione disulfide + H2O <=> Ribonucleoside diphosphate + Trypanothione (R08364, EC 1.17.4.1). Catalysed by ribonucleoside-diphosphate reductase subunit M1: RRM1; ribonucleoside-diphosphate reductase subunit M2: RRM2B, RRM2.
NADP+ => NADPH. Isocitrate + NADP+ <=> 2-Oxoglutarate + CO2 + NADPH + H+ (R00267, EC 1.1.1.42). Catalysed by isocitrate dehydrogenase: IDH1 (3417), IDH2 (3418).
NADP+ => NADPH. 6-Phospho-D-gluconate + NADP+ <=> D-Ribulose 5-phosphate + CO2 + NADPH + H+ (R01528, EC 1.1.1.44). Catalysed by 6-phosphogluconate dehydrogenase: PGD (5226).
NADP+ => NADPH. beta-D-Glucose 6-phosphate + NADP+ <=> D-Glucono-1,5-lactone 6-phosphate + NADPH + H+ (R02736, EC 1.1.1.363, 1.1.1.49). Catalysed by glucose-6-phosphate 1-dehydrogenase: G6PD (2539).
L-Ornithine => Putrescine. L-Ornithine <=> Putrescine + CO2 (R00670, EC 4.1.1.17). Catalysed by ornithine decarboxylase: ODC1 (4953).
Putrescine => Spermidine. S-Adenosylmethioninamine + Putrescine <=> 5'-Methylthioadenosine + Spermidine (R01920, EC 2.5.1.16). Catalysed by spermidine synthase: SRM (6723).
Cadaverine => Aminopropylcadaverine. S-Adenosylmethioninamine + Cadaverine <=> 5'-Methylthioadenosine + Aminopropylcadaverine (R08359, EC 2.5.1.16). Catalysed by spermidine synthase: SRM.

## Compounds on the reference map, across all species
NADPH; NADP+; Acetyl-CoA; L-Glutamate; Glycine; Glutathione; Ascorbate; L-Ornithine; L-Cysteine; Glutathione disulfide; Putrescine; L-Amino acid; Spermidine; gamma-L-Glutamyl-L-cysteine; Spermine; RX; Cys-Gly; Cadaverine; 5-Oxoproline; Trypanothione; R-S-Glutathione; Trypanothione disulfide; Bis-gamma-glutamylcystine; (5-L-Glutamyl)-L-amino acid; Dehydroascorbate; S-Substituted L-cysteine; S-Substituted N-acetyl-L-cysteine; R-S-Cysteinylglycine; Glutathionylspermidine; Glutathionylspermine; Bis(glutathionyl)spermine; Bis(glutathionyl)spermine disulfide; Aminopropylcadaverine; Glutathionylaminopropylcadaverine; Homotrypanothione; Homotrypanothione disulfide; Tryparedoxin; Tryparedoxin disulfide

This pathway is Glutathione metabolism - Homo sapiens (human).
KEGG pathway hsa00480
Class: Metabolism > Metabolism of other amino acids

## Modules complete in this genome
Glutathione biosynthesis, glutamate => glutathione (M00118)

## Network elements
5-Oxoproline metabolism (N00899): 5-Oxoproline -- OPLAH -> Glu
Glutathione reduction (N00904): GSSG+NADPH -- GSR -> GSH+NADP+
NADP+ reduction (N00905): NADP+ -- (IDH1/2,PGD,G6PD) -> NADPH
Glutathione biosynthesis (N01589): Cys+Glu -- (GCLC+GCLM) >> GSS -> GSH -- GPX -> GSSG

## Drugs
Hydroxyurea (USP); Eflornithine hydrochloride (USAN); Acivicin (USAN/INN); Eflornithine (INN); Ezatiostat hydrochloride (USAN)

## Related pathways
Arginine biosynthesis; Alanine, aspartate and glutamate metabolism; Cysteine and methionine metabolism; Taurine and hypotaurine metabolism

## References
Josch C et al. Identification of cytosolic leucyl aminopeptidase (EC 3.4.11.1) as the major cysteinylglycine-hydrolysing activity in rat liver. Biol Chem 384:213-8 (2003) doi:10.1515/BC.2003.023
Chu L et al. A 52-kDa leucyl aminopeptidase from treponema denticola is a cysteinylglycinase that mediates the second step of glutathione metabolism. J Biol Chem 283:19351-8 (2008) doi:10.1074/jbc.M801034200
Cappiello M et al. New role for leucyl aminopeptidase in glutathione turnover. Biochem J 378:35-44 (2004) doi:10.1042/BJ20031336
Suzuki H et al. Aminopeptidases A, B, and N and dipeptidase D are the four cysteinylglycinases of Escherichia coli K-12. J Bacteriol 183:1489-90 (2001) doi:10.1128/JB.183.4.1489-1490.2001
Oza SL et al. Trypanothione biosynthesis in Leishmania major. Mol Biochem Parasitol 139:107-16 (2005) doi:10.1016/j.molbiopara.2004.10.004
Oza SL et al. Characterization of recombinant glutathionylspermidine synthetase/amidase from Crithidia fasciculata. Biochem J 364:679-86 (2002) doi:10.1042/BJ20011370
Tetaud E et al. Cloning and characterization of the two enzymes responsible for trypanothione biosynthesis in Crithidia fasciculata. J Biol Chem 273:19383-90 (1998) PMID:9677355
Ariyanayagam MR et al. Bis(glutathionyl)spermine and other novel trypanothione analogues in Trypanosoma cruzi. J Biol Chem 278:27612-9 (2003) doi:10.1074/jbc.M302750200
Oza SL et al. Properties of trypanothione synthetase from Trypanosoma brucei. Mol Biochem Parasitol 131:25-33 (2003) doi:10.1016/S0166-6851(03)00176-2
Oza SL et al. A single enzyme catalyses formation of Trypanothione from glutathione and spermidine in Trypanosoma cruzi. J Biol Chem 277:35853-61 (2002) doi:10.1074/jbc.M204403200
Comini M et al. Trypanothione synthesis in crithidia revisited. J Biol Chem 280:6850-60 (2005) doi:10.1074/jbc.M404486200
Hunter KJ et al. Identification and biosynthesis of N1,N9-bis(glutathionyl)aminopropylcadaverine (homotrypanothione) in Trypanosoma cruzi. Eur J Biochem 226:1019-27 (1994) PMID:7813456
Krauth-Siegel RL et al. The parasite-specific trypanothione metabolism of trypanosoma and leishmania. Biol Chem 384:539-49 (2003) doi:10.1515/BC.2003.062
Krauth-Siegel RL and Comini MA. Redox control in trypanosomatids, parasitic protozoa with trypanothione-based thiol metabolism. Biochim Biophys Acta 1780:1236-48 (2008) doi:10.1016/j.bbagen.2008.03.006
Krauth-Siegel RL and Ludemann H. Reduction of dehydroascorbate by trypanothione. Mol Biochem Parasitol 80:203-8 (1996) PMID:8892297
Dormeyer M et al. Trypanothione-dependent synthesis of deoxyribonucleotides by Trypanosoma brucei ribonucleotide reductase. J Biol Chem 276:10602-6 (2001) doi:10.1074/jbc.M010352200
Schmidt H and Krauth-Siegel RL. Functional and physicochemical characterization of the thioredoxin system in Trypanosoma brucei. J Biol Chem 278:46329-36 (2003) doi:10.1074/jbc.M305338200
Tetaud E and Fairlamb AH. Cloning, expression and reconstitution of the trypanothione-dependent peroxidase system of Crithidia fasciculata. Mol Biochem Parasitol 96:111-23 (1998) PMID:9851611
Castro H et al. Complementary antioxidant defense by cytoplasmic and mitochondrial peroxiredoxins in Leishmania infantum. Free Radic Biol Med 33:1552-62 (2002) doi:10.1016/S0891-5849(02)01089-4
Wilkinson SR et al. Distinct mitochondrial and cytosolic enzymes mediate trypanothione-dependent peroxide metabolism in Trypanosoma cruzi. J Biol Chem 275:8220-5 (2000) doi:10.1074/jbc.275.11.8220
Konig J and Fairlamb AH. A comparative study of type I and type II tryparedoxin peroxidases in Leishmania major. FEBS J 274:5643-58 (2007) doi:10.1111/j.1742-4658.2007.06087.x
Hillebrand H et al. A second class of peroxidases linked to the trypanothione metabolism. J Biol Chem 278:6809-15 (2003) doi:10.1074/jbc.M210392200
Soksawatmaekhin W et al. Excretion and uptake of cadaverine by CadB and its physiological functions in Escherichia coli. Mol Microbiol 51:1401-12 (2004) doi:10.1046/j.1365-2958.2003.03913.x
Pegg AE et al. Specificity of mammalian spermidine synthase and spermine synthase. Biochem J 197:315-20 (1981) PMID:6798961
